Caption: Aberrantly elevated metabolite FPP in BD patients promotes PMN hyperactivation via a calcium-TRPM2-dependent pathway, evidenced by the excessive production of proinflammatory cytokines, including TNF, and NETs, which exacerbates vascular endothelium inflammation and damage. In addition, excessive levels of TNF in BD serum triggered the upregulation of TRPM2, which further induced hypersensitivity to FPP in BD-PMN. All these led to significantly increased serum levels of NETs and proinflammatory cytokines, including TNF, ultimately resulting in proinflammatory positive feedback loops in BD. Created in BioRender. Ji, Z. (2024) BioRender.com/d22k224
Paper: TNF inhibitors target a mevalonate metabolite/TRPM2/calcium signaling axis in neutrophils to dampen vasculitis in Behçet’s disease. Menghao Zhang, et al. Nat Commun. 2024;15(NA). PMC11513106, F8
Pathway figure: Proposed mechanism of FPP-induced PMN hyperactivation
